pathway: D-Arginine and D-ornithine metabolism

ModelSEED model template for mycobacteria. Each reaction is followed by the functional roles that bring it into a model.

L-Arginine <=> D-Arginine (rxn00406; conditional)
H2O + D-Arginine <=> Urea + D-Ornithine (rxn01779; conditional)
H2O + O2 + D-Ornithine <=> NH3 + H2O2 + 2-Oxo-5-aminovalerate (rxn01778; conditional)
Ornithine <=> D-Ornithine (rxn00472; conditional)
D-Ornithine <=> 2,4-Diaminopentanoate (rxn01780; conditional)
  requires: D-ornithine 4,5-aminomutase (EC 5.4.3.5)
H2O + NAD + 2,4-Diaminopentanoate <=> NADH + NH3 + H+ + 2-Amino-4-oxopentanoate (rxn02930; conditional)
H2O + NADP + 2,4-Diaminopentanoate <=> NADPH + NH3 + H+ + 2-Amino-4-oxopentanoate (rxn02931; conditional)
H2O + O2 + D-Arginine <=> NH3 + H2O2 + 2-Oxo-5-guanidinopentanoate (rxn02091; conditional)
D-Ornithine + 2-Oxo acid <=> 2-Oxo-5-aminovalerate + D-Amino acid (rxn06168; conditional)
  requires: D-amino-acid transaminase (EC 2.6.1.21)
D-Arginine + 2-Oxo acid <=> 2-Oxo-5-guanidinopentanoate + D-Amino acid (rxn06281; conditional)
  requires: D-amino-acid transaminase (EC 2.6.1.21)